Pathway figure: Depiction of various pathways that are known to contribute to eEF2K regulation in systems biology graphical notation (SBGN) activity flow format ()
Paper: Dynamics of Elongation Factor 2 Kinase Regulation in Cortical Neurons in Response to Synaptic Activity. Justin W. Kenney, et al. J Neurosci. 2015 Feb 18;35(7):3034-3047. PMC4331626, Figure 4
Text mining of the figure suggests these Homo sapiens genes: TSC2, TSC1, EEF2K, EEF2

Caption: Depiction of various pathways that are known to contribute to eEF2K regulation in systems biology graphical notation (SBGN) activity flow format (). Arrows represent activation, plungers represent inhibition, and diamonds represent modulation when both activation and inhibition are possible depending on other inputs. Filled boxes indicate components of the computational model with colors associated with specific pathways: red for MEK/ERK, brown for mTORC1, light green for Ca2+/CaM input, dark green for eEF2K output, and orange for AMPK. Colored framed boxes for TSC1/2 (mTORC1 pathway) and p90RSK (MEK/ERK pathway) correspond to components that are implied in the model although not represented by specific parameters. Black framed boxes correspond to pathway elements not explicitly considered in the model. LKB1, Liver kinase B1; PI3K, phosphatidylinositol 3-kinase; RTK, receptor tyrosine kinase; TSC1/2, tuberous sclerosis complex 1/2.
